Glucosinolate pathway regulation by ULT1 and CLF
The Trithorax Group Factor ULTRAPETALA1 Regulates Developmental as Well as Biotic and Abiotic Stress Response Genes in Arabidopsis. Ludmila Tyler, et al. G3 (Bethesda). 2019 Dec;9(12):4029-4043. PMC6893208, F5

Glucosinolate pathway regulation by ULT1 and CLF. A. Enzymatic pathway for methionine side chain elongation. B. Enzymatic pathway for indolic GSL biosynthesis from tryptophan and alipathic GSL biosynthesis from homomethionine. C. Enzymatic pathway for GSL breakdown in response to tissue damage. D. Enzymatic pathway for GSL breakdown in intact tissue. Black arrows between compounds represent enzymatic steps catalyzed by the associated enzymes. Only enzymatic steps that involve ULT1- or CLF-regulated genes are shown. Enzyme-encoding genes regulated by ULT1 (blue) or CLF (green) are indicated along with the logFC in mRNA expression level, as detected by microarray analysis, in the given background. Pathways were drawn after biocyc.org and (). u1 = ult1-3, 35SU1 = 35S:ULT1, 4D = 4-day-old vegetative apices, IM = inflorescence meristem apices.

Automatic matches of the figure's words to Homo sapiens gene names (unchecked): ABHD16A, ESM1, MAML1, HIVEP2, SH2D3C, PSENEN, SSUH2, ABCC8
